Organism: Homo sapiens

Regulation collected from pathway and interaction resources:
1. SRPK2 (SRSF protein kinase 2) acts on [this gene product] [HINT, HPRD, HuRI, IntAct, Lit-BM-17, PhosphoPoint, SPIKE; PMID 23602568, 32707033, 33961781, 9472028, 16189514, 16713569]
2. SRPK1 (SRSF protein kinase 1) acts on [this gene product] [HINT, HPRD, PhosphoPoint; PMID 32707033, 33961781, 9472028]
3. Signalling regulators without a cited paper, each acts on [this gene product]: CDK1 [HPRD, PhosphoSite, iPTMnet, phosphoELM]
4. Signalling regulators without a cited paper, each activates [this gene product]: PRKG1 [Wang]
5. SF1 (Splicing factor 1) induces transcription of [this gene product] [TRRUST; PMID 10606272, 16376933]
6. WT1 (Wilms tumor protein) induces transcription of [this gene product] [TRRUST, DoRothEA confidence D; PMID 9784496]
7. Phosphorylation at Ser79 by CDK1 [HPRD, PhosphoSite, phosphoELM]
8. Binding partners, no direction known: ATXN1 [HPRD, IntAct, LMPID, Lit-BM-17, SPIKE; PMID 16713569, 20037628]; BEND7 [HPRD, SPIKE; PMID 16189514, 16713569]; CCAR1 [HINT, IntAct, Lit-BM-17; PMID 35271311, 22365833, 26641092]; CHERP [IntAct, Lit-BM-17; PMID 22365833]; CHIC2 [HPRD, SPIKE; PMID 16189514, 16713569]; CPSF7 [HPRD, IntAct, Lit-BM-17, SPIKE; PMID 17024186]; DDX39B [HINT, HuRI; PMID 9242493]; DDX6 [HPRD, SPIKE; PMID 8816452, 16713569]; DPPA2 [HPRD, SPIKE; PMID 16189514, 16713569]; DVL2 [HPRD, SPIKE; PMID 16189514, 16713569]; GEMIN2 [HPRD, SPIKE; PMID 9447963, 16713569]; KHDC4 [HPRD, HuRI; PMID 16189514]; LURAP1 [HPRD, SPIKE; PMID 16189514, 17145710]; PRPF3 [HINT, HuRI, IntAct, Lit-BM-17, SPIKE; PMID 35271311, 22365833, 16713569]; PRPF40A [HINT, HPRD, SPIKE; PMID 15456888, 16055720, 16713569]; PUF60 [HINT, HPRD, HuRI, IntAct, Lit-BM-17, SPIKE; PMID 17353931, 10866799, 16169070, 16189514, 22365833, 25416956]; RBM10 [HINT, IntAct, Lit-BM-17; PMID 35271311, 22365833]; RBM10 [HINT, IntAct, Lit-BM-17; PMID 35271311, 22365833]; RNPS1 [HINT, IntAct, SPIKE; PMID 17353931, 33961781, 17145710]; SCAF11 [HINT, HPRD, IntAct, Lit-BM-17, SPIKE; PMID 33961781, 9447963, 21988832, 16713569]; SF1 [DIP, HINT, HPRD, HuRI, IntAct, LMPID, Lit-BM-17, SPIKE; PMID 23273425, 12718882, 23175611, 26420826, 35271311, 9150140, 9512519, 16189514, 22365833, 16713569]; SF3B1 [HINT, SPIKE; PMID 27720643, 35780835, 16713569]; SMAD5 [HPRD, SPIKE; PMID 15231748, 16713569]; SNW1 [HINT, IntAct; PMID 20467437, 21460037]; SRSF1 [DIP, HINT, HPRD, IntAct, Lit-BM-17, SPIKE; PMID 9582097, 33961781, 16189514, 26641092, 16713569]; SRSF11 [HPRD, Lit-BM-17, SPIKE; PMID 8816452, 16713569]; SUGP1 [IntAct, Lit-BM-17, SPIKE; PMID 21988832, 22365833, 16713569]; TCERG1 [HINT, HPRD, SPIKE; PMID 15456888, 16055720, 16713569]; THAP1 [HPRD, IntAct, SPIKE; PMID 16189514, 25416956, 16713569]; TLE5 [HuRI, InnateDB; PMID 25416956]
9. Binding partners, no direction known: U2AF1 [BioGRID, HINT, HPRD, HuRI, IntAct, Lit-BM-17, SPIKE; PMID 1388271, 11551507, 21460037, 33961781, 35271311, 16189514, 21516116, 21988832, 22365833, 25416956, 32296183, 26641092, 16713569]; WT1 [HPRD, Lit-BM-17, SPIKE; PMID 9784496, 16713569]; ZEB2 [HPRD, SPIKE; PMID 9447963, 16713569]

Intercellular roles and location: intracellular

Target: U2AF2
Identifier: P26368
Protein name: Splicing factor U2AF 65 kDa subunit